MNXR117422: reaction in the MetaNetX namespace

Reaction: N-carbamoyl-2-oxoglycine + an L-alpha-amino acid = (S)-2-ureidoglycine + a 2-oxo acid
Not balanced or not checked.

The same reaction in each source database:
- MetaCyc RXN-12221: (S)-ureidoglycine + a 2-oxo carboxylate = N-carbamoyl-2-oxoglycine + an L-amino acid
